A drug

Properties:
Formula: C9H19ClN3O5P
Exact mass: 315.0751
Mol weight: 315.69

Efficacy:
Antineoplastic, Alkylating agent

Targets:
DNA

Interactions:
Drug interaction

Class:
Antineoplastic
DG01677  Alkylating agent
DG01724  Nitrosourea

The drug described above: Fotemustine (INN/BAN)
KEGG drug D07255
Also called: Muphoran (TN)

Classification:
Anatomical Therapeutic Chemical (ATC) classification > L ANTINEOPLASTIC AND IMMUNOMODULATING AGENTS > L01 ANTINEOPLASTIC AGENTS > L01A ALKYLATING AGENTS > L01AD Nitrosoureas > L01AD05 Fotemustine
Drug groups > Antineoplastic > DG01677  Alkylating agent > DG01724  Nitrosourea

Comment:
Nitrosourea
ATC code: L01AD05

Cross-references:
CAS: 92118-27-9
PubChem: 51091593
ChEBI: 131848
LigandBox: D07255
J-GLOBAL: J247.997D
